ALKBH7 (Homo sapiens): relations recorded in HumanCyc
The pairs below are inferred automatically from reactions and complexes. Any citations are for those, not for the pair itself.

ALKBH7 catalyses a step that follows the step catalysed by ABAT; D2HGDH [PMID 15070399]; GOT1 [PMID 7460273, 27827456]; GOT1L1; GPT [PMID 1931970]; GPT2 [PMID 11863375]; IDH1 [PMID 15173171]; IDH2 [PMID 11969]; L2HGDH; PSAT1 [PMID 12633500].
ALKBH7 catalyses a step that precedes the step catalysed by ALDH1B1; ALDH2 [PMID 10631996]; ALDH3A1; ALDH3A2; ALDH3B1; ALDH3B2; APRT [PMID 7056730]; DNMT1; DNMT3A; DNMT3B.
ALKBH7 controls consumption of 1-methyladenine; 2-oxoglutarate(2-).
ALKBH7 controls production of acetaldehyde; adenine; formaldehyde; succinate(2-).